A KEGG ortholog group

Diseases
* Esophageal cancer (H00017)

Functional classification
* KEGG Orthology (KO) > Brite Hierarchies > Protein families: genetic information processing > Ubiquitin system
* Enzymes > 2. Transferases > 2.3  Acyltransferases > 2.3.2  Aminoacyltransferases > 2.3.2.27  RING-type E3 ubiquitin transferase
* Ubiquitin system > Ubiquitin ligases (E3) > Single Ring-finger type E3 > Other single Ring-finger type E3

Name of this ortholog: E3 ubiquitin-protein ligase RNF6
KEGG ortholog K22753
Symbol: RNF6
EC: 2.3.2.27

Genes in model organisms
* Homo sapiens (human): RNF6
* Mus musculus (house mouse): Rnf6
* Rattus norvegicus (rat): Rnf6
* Danio rerio (zebrafish): rnf6

References
* Macdonald DH et al. Cloning and characterization of RNF6, a novel RING finger gene mapping to 13q12. Genomics 58:94-7 (1999) doi:10.1006/geno.1999.5802
* Xu K et al. Regulation of androgen receptor transcriptional activity and specificity by RNF6-induced ubiquitination. Cancer Cell 15:270-82 (2009) doi:10.1016/j.ccr.2009.02.021
